A biosynthetic gene cluster
Organism: Streptomyces sp. (NCBI taxon 1931)
Biosynthetic class: NRPS, Type I; PKS
Locus: LC375135.1
Annotation: completeness unknown, quality questionable.

Genes, in cluster order
- BBD17739.1: hypothetical protein
- smlA (BBD17740.1): sigma factor. predicted role: regulatory
- smlB (BBD17741.1): non-ribosomal peptide synthetase. predicted role: biosynthetic; domain order Condensation_Starter - AMP-binding - PCP - Condensation_LCL - CAL_domain - PKS_KR - PCP - Condensation_LCL - CAL_domain - PKS_KR - PCP
- smlC (BBD17742.1): polyketide synthase. predicted role: biosynthetic; domain order PKS_KS(Hybrid-KS) - PKS_AT - cMT - PCP - Thioesterase
- smlD (BBD17743.1): thioesterase. predicted role: biosynthetic, additional; domain order Thioesterase
- smlE (BBD17744.1): phosphopantetheinyl transferase. predicted role: biosynthetic, additional; domain order ACPS
- smlF (BBD17745.1): AMP-ligase. predicted role: biosynthetic, additional; domain order AMP-binding
- smlG (BBD17746.1): acyl carrier protein. predicted role: biosynthetic, additional; domain order PP-binding
- smlH (BBD17747.1): epoxidase complex component
- smlI (BBD17748.1): epoxidase complex component
- smlJ (BBD17749.1): epoxidase complex component
- smlK (BBD17750.1): epoxidase complex component
- smlL (BBD17751.1): epoxidase complex component. predicted role: other
- smlM (BBD17752.1): tryptophan dioxygenase
- smlN (BBD17753.1): kynurenine formamidase. predicted role: biosynthetic, additional; domains Abhydrolase_6
- smlO (BBD17754.1): kynureninase. predicted role: biosynthetic, additional; domain order Aminotran_5
- smlP (BBD17755.1): aminotranferase. domain order Aminotran_4
- BBD17756.1: chitinase

Assembly line
Modules named Unk have no recorded position, so they may be out of order or listed twice.
Module Unk01 on smlB (NRPS type1): adenylation selecting threonine [Structure-based inference; Homology; Heterologous expression]. inactive
Module Unk02 on smlF (NRPS type1): adenylation selecting anthanillic acid [Structure-based inference; Homology; Heterologous expression]. inactive

References: PMID 30166552, doi:10.1038/ja.2008.35

This cluster makes JBIR-06 (MIBiG BGC0001918).

Compounds
- JBIR-06: C28H38N2O10, 562.2527 Da; SMILES CCC(C)C1OC(=O)[C@@H](NC(=O)c2cccc(NC=O)c2O)[C@@H](C)OC(=O)C(C)(C)C(=O)C(CC(C)C)OC1=O; bioactivity: Cytotoxicity; structure evidence: NMR [doi:10.1038/ja.2008.35]; database ids npatlas:NPA009031